A lipid-related gene of Macaca mulatta (LIPID MAPS Proteome Database).

EC Number: 2.7.11.13
KEGG pathways: African trypanosomiasis; Aldosterone-regulated sodium reabsorption; Amoebiasis; Amphetamine addiction; Calcium signaling pathway; Chemokine signaling pathway; Cholinergic synapse; Circadian entrainment; Dopaminergic synapse; Endocrine and other factor-regulated calcium reabsorption; ErbB signaling pathway; Fc gamma R-mediated phagocytosis; Focal adhesion; GABAergic synapse; Gap junction; Gastric acid secretion; Glioma; Glutamatergic synapse; Hepatitis B; HIF-1 signaling pathway; Inflammatory mediator regulation of TRP channels; Insulin secretion; Leishmaniasis; Leukocyte transendothelial migration; Long-term depression; Long-term potentiation; MAPK signaling pathway; Melanogenesis; MicroRNAs in cancer; Morphine addiction; mTOR signaling pathway; Natural killer cell mediated cytotoxicity; Non-small cell lung cancer; Oxytocin signaling pathway; Pancreatic secretion; Pathways in cancer; Phosphatidylinositol signaling system; Proteoglycans in cancer; Rap1 signaling pathway; Ras signaling pathway; Retrograde endocannabinoid signaling; Salivary secretion; Serotonergic synapse; Thyroid hormone signaling pathway; Thyroid hormone synthesis; Tight junction; Vascular smooth muscle contraction; VEGF signaling pathway; Wnt signaling pathway
GO function: ATP binding (IEA); calcium channel regulator activity (IEA); chromatin binding (IEA); histone kinase activity (H3-T6 specific) (IEA); ligand-dependent nuclear receptor transcription coactivator activity (IEA); protein kinase C activity (IEA); zinc ion binding (IEA)
GO process: B cell activation (IEA); B cell receptor signaling pathway (IEA); calcium ion transport (IEA); cellular calcium ion homeostasis (IEA); cellular response to carbohydrate stimulus (IEA); intracellular signal transduction (IEA); negative regulation of glucose transport (IEA); positive regulation of angiogenesis (IEA); positive regulation of B cell receptor signaling pathway (IEA); positive regulation of I-kappaB kinase/NF-kappaB signaling (IEA); positive regulation of NF-kappaB transcription factor activity (IEA); positive regulation of vascular endothelial growth factor receptor signaling pathway (IEA); regulation of transcription from RNA polymerase II promoter (IEA)
GO component: cytoplasm (IEA); extracellular vesicular exosome (IEA); nucleus (IEA); plasma membrane (IEA)
Domains: AGC-kinase, C-terminal; C2 domain; Diacylglycerol/phorbol-ester binding; Protein kinase C, alpha/beta/gamma types; Protein kinase C-like, phorbol ester/diacylglycerol-binding domain; Protein kinase domain; Protein kinase, ATP binding site; Protein kinase, C-terminal; Protein kinase-like domain; Serine/threonine-protein kinase, active site; Serine/threonine/dual specificity protein kinase, catalytic domain

The entry described above is PRKCB, protein kinase C, beta (Macaca mulatta).